MNXR169996: reaction in the MetaNetX namespace

Reaction: an N-acylethanolamine + sn-glycerol 3-phosphate = N-acyl-sn-glycero-3-phosphoethanolamine + H2O
Not balanced or not checked.
Compounds:
- an N-acylethanolamine (MNXM1108253; chebi:52640), C3H6NO2*, charge 0, SMILES [*]C(=O)NCCO
- sn-glycerol 3-phosphate (MNXM66; chebi:57597), C3H7O6P, charge -2, SMILES O=P([O-])([O-])OC[C@H](O)CO
- N-acyl-sn-glycero-3-phosphoethanolamine (MNXM147190; chebi:85225), C6H12NO7P*, charge -1, SMILES [*]C(=O)NCCOP(=O)([O-])OC[C@H](O)CO
- H2O (WATER; mnx:WATER), H2O, charge 0, SMILES [H]O[H]

The same reaction in each source database:
- Rhea 53160: N-acyl-sn-glycero-3-phosphoethanolamine + H2O = an N-acylethanolamine + sn-glycerol 3-phosphate + H(+)
